Biosynthetic pathway of pyridoxine (PN)
Enhanced microbial production of pyridoxine (Vitamin B6) in Bacillus subtilis via pathway and process optimization. Ai-Tong Jiang, et al. Synth Syst Biotechnol. 2026 Mar;11(NA). PMC12517072, F1

The biosynthetic pathway of pyridoxine (PN). The blue arrow indicates the DXP-dependent PN biosynthetic route in B. subtilis. Green arrows represent heterologous pathways independent of DXP. The dotted line represents a multi-step response. Enzymes: Epd: erythrose 4-phosphate dehydrogenase, PdxB: 4-phosphoerythronate dehydrogenase, SerC: 3-phosphoserine aminotransferase, PdxA: 4-phosphohydroxy-l-threonine dehydrogenase, PdxJ: PNP synthase, dxs: 1-deoxyxylulose 5-phosphate synthase, PdxP: PNP phosphatase, PdxH: PNP oxidase, PdxY: PL kinase, PdxI: PL reductase. Metabolites: E4P: erythrose 4-phosphate, 4PE: 4-phosphoerythronate, OHPB: 2-oxo-3- hydroxy-4-phosphobutanoate, 4HTP: 4-phosphohydroxy-l-threonine, PHA: 3-phosphohydroxy-1-aminoacetone, DHAP: dihydroxyacetone phosphate, G3P: glyceraldehyde 3-phosphate, 1,3DPG: 1,3-bisphospho-d-glycerate, PYR: pyruvate, AcCoA: acetyl-CoA, Gln: glutamine, R5P: ribose 5-phosphate, Ru5P: d-ribulose 5-phosphate

Candidate Homo sapiens genes, from OCR of the figure and alias matching: PNP
